IES2 (SGD:S000005159)
GO-CAM causal activity model. Organism: Saccharomyces cerevisiae S288C.

Annotated activities:
- IES2 has no recorded biological process [GO_REF:0000015]
- IES2 has no recorded molecular function [GO_REF:0000015]
Other statements:
- IES2 (located in nucleus) [PMID 14562095]
- IES2 (part of Ino80 complex) [PMID 24034245]